Reaction: ATP + L-Arginine + [L-Asp(4-L-Arg)]n-L-Asp <-> ADP + Phosphate + [L-Asp(4-L-Arg)]n+1 (SABIO-RK)
KEGG Reaction: R09593
MetaNetX Reaction: MNXR151953

Synechocystis sp.: cyanophycin synthase (L-arginine-adding) (EC 6.3.2.30), cphA (P73833). Source: Purification of Synechocystis sp. strain PCC6308 cyanophycin synthetase and its characterization with respect to substrate and primer specificity (PMID 11319097).
  L-Arginine + ATP + [L-Asp(4-L-Arg)]n-L-Asp => Phosphate + ADP + [L-Asp(4-L-Arg)]n+1; cofactor Mg2+; rate law Michaelis-Menten; recombinant; pH 8.2, 28 °C; concentration(L-Arginine) 0 to 0.00125 M, Km(L-Arginine) 4.9e-05 M, concentration(Mg2+) 0.02 M, concentration(ATP) 0.003 M, concentration([L-Asp(4-L-Arg)]n-L-Asp) 1.53 mg/ml
  ATP + [L-Asp(4-L-Arg)]n-L-Asp + L-Arginine => Phosphate + ADP + [L-Asp(4-L-Arg)]n+1; activated by L-Aspartate; cofactor Mg2+; rate law Michaelis-Menten; recombinant; pH 8.2, 28 °C; Km(ATP) 0.0002 M, concentration([L-Asp(4-L-Arg)]n-L-Asp) 1.53 mg/ml, concentration(Mg2+) 0.02 M, concentration(ATP) 0 to 0.008 M, concentration(L-Arginine) 0.0005 M, concentration(L-Aspartate) 0.005 M
  [L-Asp(4-L-Arg)]n-L-Asp + ATP + L-Arginine => [L-Asp(4-L-Arg)]n+1 + Phosphate + ADP; activated by L-Aspartate; cofactor Mg2+; rate law Michaelis-Menten; recombinant; pH 8.2, 28 °C; concentration(ATP) 0.003 M, Km([L-Asp(4-L-Arg)]n-L-Asp) 0.035 mg/ml, concentration(L-Arginine) 0.0005 M, concentration(L-Aspartate) 0.005 M, concentration([L-Asp(4-L-Arg)]n-L-Asp) 0 to 1.75 mg/ml, concentration(Mg2+) 0.02 M